Organism: Homo sapiens
Source: OmniPath curated transcription factor targets

Targets, with the resources that list them (4):
- TGFB1 (transforming growth factor beta 1): CollecTRI, CytReg, DoRothEA, TRRUST; PMID 22488473
- TIMP1 (TIMP metallopeptidase inhibitor 1): CollecTRI, DoRothEA, TRRUST; PMID 22488473
- NTRK2 (neurotrophic receptor tyrosine kinase 2): CollecTRI, SIGNOR; PMID 35210569
- NRXN1 (neurexin 1): CollecTRI, SIGNOR; PMID 27229316

Transcription factor: ASH1L (ASH1 like histone lysine methyltransferase)
